Cardiac chamber morphogenesis enabled by smarcc1a Drer
Organism: Danio rerio
Type: Gene Ontology causal activity model
Gene products: smarcc1a

Activities:
1. activity of smarcc1a [mutant phenotype: PMID 37083132]
   is causally upstream of or within cardiac chamber morphogenesis [mutant phenotype: PMID 37083132]